A compound

[Properties]
  Formula: C53H60ClN3O16
  Exact mass: 1029.3662
  Mol weight: 1030.50

[Pathways]
  Biosynthesis of enediyne antibiotics (map01059)
  Metabolic pathways (map01100)
  Biosynthesis of secondary metabolites (map01110)

[Classification]
  Secondary metabolites in pathway maps [br08011.html] > Biosynthetic pathways and modules of secondary metabolites

The compound described above: Kedarcidin chromophore
KEGG compound C21301

[Cross-references]
  PubChem: 318172281
